EC 3.4.22.43, cathepsin V (SABIO-RK enzyme)
Other names: Cathepsin L2; cathepsin U
Class: Hydrolases > Acting on peptide bonds (peptide hydrolases) > Cysteine endopeptidases

Reactions measured:
- H2O + Benzyloxycarbonyl-phenylalanine-arginine 4-methylcoumarin-7-ylamide <-> Benzyloxycarbonyl-Phe-Arg + 7-Amino-4-methylcoumarin